One subsystem of OptFlux repository model iFF708, a genome-scale metabolic model of an organism that the file does not name: 1 reaction.

- 0.0599 UMP + 0.0066 triglycerides + 59.276 ATP + 0.02 sulfate + 0.2904 glycine + 0.0053 1-phosphatidyl-1D-myo-inositols + 0.1927 L-isoleucine + 0.5185 glycogen + 0.2964 L-leucine + 0.0024 dCMP + 0.0036 dAMP + 0.0447 CMP + 0.2862 L-lysine + 0.0006 phosphatidate + 0.0234 alpha,alpha-trehalose + 0.1054 L-glutamine + 0.2646 L-valine + 0.3018 L-glutamate + 0.4588 L-alanine + 0.0507 L-methionine + 0.1607 L-arginine + 0.0036 dTMP + 0.102 L-tyrosine + 0.006 phosphatidylcholines + 0.0045 phosphatidylethanolamines + 0.0663 L-histidine + 0.046 GMP + 0.0015 zymosterol + 1.1348 1,3-beta-D-glucan + 0.2975 L-aspartate + 0.0284 L-tryptophan + 0.1914 L-threonine + 0.1854 L-serine + 0.1017 L-asparagine + 0.1339 L-phenylalanine + 0.0024 dGMP + 0.1647 L-proline + 0.8079 mannan + 0.0007 ergosterol + 0.046 AMP + 0.0066 L-cysteine + 0.0017 phosphatidylserine → 59.276 ADP + biomass + 59.305 phosphate in the cytosol. Biomass production, no gene assigned.

Subsystem: Other